UMP biosynthesis via de novo pathway in Salinispora arenicola (strain CNS-205)

Class: Pyrimidine metabolism

Sub-pathway: (S)-dihydroorotate from bicarbonate
Step 2 of 3: Aspartate carbamoyltransferase catalytic subunit, gene pyrB (Sare_1846), UniProt A8LY14, EC 2.1.3.2
  carbamoyl phosphate + L-aspartate = N-carbamoyl-L-aspartate + phosphate + H(+) [RHEA:20013]
  Evidence for the pathway: by sequence model

Sub-pathway: orotate from (S)-dihydroorotate (quinone route)
Step 1 of 1: Dihydroorotate dehydrogenase (quinone), gene pyrD (Sare_1850), UniProt A8LY18, EC 1.3.5.2
  (S)-dihydroorotate + a quinone = orotate + a quinol [RHEA:30187]
  Cofactors: FMN
  Location: Cell membrane; Peripheral membrane protein
  Evidence for the pathway: by sequence model

Sub-pathway: UMP from orotate
Step 2 of 2: Orotidine 5'-phosphate decarboxylase, gene pyrF (Sare_1852), UniProt A8LY20, EC 4.1.1.23
  orotidine 5'-phosphate + H(+) = UMP + CO2 [RHEA:11596]
  Evidence for the pathway: by sequence model
